# Testis anion transporter 1 (gene SLC26A8, UniProt Q96RN1, HMDBP05246, locus 6p21); also called Anion exchange transporter, Solute carrier family 26 member 8

Organism: Homo sapiens
Location: Membrane; Multi-pass membrane protein
General function: Involved in transporter activity
Specific function: Acts as a DIDS-sensitive anion exchanger mediating chloride, sulfate and oxalate transport. May fulfill critical anion exchange functions in male germ line during meiosis and hence may play a role in spermatogenesis. May be involved in a new regulatory pathway linking sulfate transport to RhoGTPase signaling in male germ cells. A critical component of the sperm annulus that is essential for correct sperm tail differentiation and motility and hence male fertility
Domains: STAS (PF01740), Sulfate_transp (PF00916)

## Associated metabolites
Chloride ion

## Gene Ontology
Component: integral to membrane; intrinsic to membrane; membrane part; cell part
Function: transporter activity
Process: establishment of localization; transport; transmembrane transport

## References
PMID 14574404, PMID 14702039, PMID 15489334, PMID 11834742, PMID 11278976, PMID 15579655, PMID 17517695